Organism: Homo sapiens
Category: Metabolic

Summary:
Cefazolin is a drug that is not metabolized by the human body as determined by current research and biotransformer analysis. Cefazolin passes through the liver and is then excreted from the body mainly through the kidney.

Proteins:
Solute carrier organic anion transporter family member 1B1 (SLCO1B1, Q9Y6L6)

Compounds and other labels in the diagram:
Cefazolin; Liver

References:
PMID 29126136

Pathway: Cefazolin Drug Metabolism (PW132495)